lmna (ZFIN:ZDB-GENE-020424-3)
GO-CAM causal activity model. Organism: Danio rerio.

Annotated activities:
- lmna acts causally upstream of or within heart contraction [mutant phenotype: PMID 19800866]
- lmna acts causally upstream of or within regulation of cellular senescence [mutant phenotype: PMID 21479207]